Bleomycin B2 (cpd01303) in ModelSEED biochemistry

formula C55H86N20O21S2, charge 2, mass 1426.0; SMILES Cc1c(C(=O)N[C@H](C(=O)N[C@H](C)[C@@H](O)[C@H](C)C(=O)N[C@H](C(=O)NCCc2nc(-c3nc(C(=O)NCCCCNC(N)=[NH2+])cs3)cs2)[C@@H](C)O)[C@@H](O[C@@H]2O[C@@H](CO)[C@@H](O)[C@H](O)[C@@H]2O[C@H]2O[C@H](CO)[C@@H](O)[C@H](OC(N)=O)[C@@H]2O)c2cnc[nH]2)nc([C@H](CC(N)=O)NC[C@H]([NH3+])C(N)=O)[n-]c1=[NH2+]; InChIKey ROSOMFUHAKZWCT-XOGQCRKLSA-P

Synonyms: bleomycin B 2

KEGG C01895; MetaCyc CPD-13137

Formed in:
- H2O [inside] + ATP [inside] + Bleomycin B2 [inside] => ADP [inside] + Phosphate [inside] + H+ [inside] + Bleomycin B2 [outside] (rxn18742, EC 3.6.3.44)
Consumed in:
- H2O + Bleomycin B2 <=> NH3 + deamido-bleomycin B2 (rxn60585)